A biochemical reaction

[Equation]
ATP + beta-D-Glucose <=> ADP + beta-D-Glucose 6-phosphate

[Compounds]
- ATP (C00002, C10H16N5O13P3)
- ADP (C00008, C10H15N5O10P2)
- beta-D-Glucose (C00221, C6H12O6)
- beta-D-Glucose 6-phosphate (C01172, C6H13O9P)

[Substrate-product pairs]
- ATP / ADP (RC00002)
- beta-D-Glucose / beta-D-Glucose 6-phosphate (RC00017)

[Pathways]
- Glycolysis / Gluconeogenesis (map00010)
- Metabolic pathways (map01100)
- Biosynthesis of secondary metabolites (map01110)
- Microbial metabolism in diverse environments (map01120)

The reaction described above: ATP:beta-D-glucose 6-phosphotransferase
KEGG reaction R01600

[Enzymes]
- hexokinase (EC 2.7.1.1)
- glucokinase (EC 2.7.1.2)

[Orthologs]
- hexokinase (HK, K00844): human HK1, HK2, HK3, HKDC1; budding yeast GLK1, EMI2, HXK1, HXK2, NGK1; Arabidopsis HXK3, HKL1, HXK2, ATHXK4, HXK1, HKL3
- glucokinase (glk, K00845): E. coli glk
- glucokinase (GCK, K12407): human GCK
- glucokinase (glk, K25026)
